Possible Homo sapiens genes, matched automatically to the figure's text: NDUFA13, CAV1, EGFR, NOX4, BMF

Caption: CAV1 orchestrates the TGF-β response in HCC. Whereas in healthy liver, CAV1 levels are very low, its expression increases through the hepatocarcinogenic process, being very high in poorly differentiated liver tumour cells (i.e., HLE). In those late stage liver tumour cells, high expression of CAV1 inhibits TGF-β-induced apoptosis through its interaction with the EGFR pathway, which impairs NOX4 upregulation by TGF-β and BMF-dependent apoptosis
Paper: The level of caveolin-1 expression determines response to TGF-β as a tumour suppressor in hepatocellular carcinoma cells. Joaquim Moreno-Càceres, et al. Cell Death Dis. 2017 Oct;8(10):e3098. PMC5680590, F7
Pathway figure: CAV1 orchestrates the TGFB response in HCC
